Caption: Transsulfuration pathway. HCy may be sequentially converted into cystathionine then cysteine by two vitamin B6-dependent enzymes, cystathionine β-synthase (CBS) and cystathionine γ-lyase (CSE), which subsequently results in the generation of H2S. HCy and cysteine are substrates for H2S production by CBS, CSE, cysteine aminotransferase (CAT) and 3-mercaptopyruvate (3-MP) sulfurtransferase (MST).
Paper: Hyperhomocysteinemia and Cardiovascular Disease: Is the Adenosinergic System the Missing Link?. Franck Paganelli, et al. Int J Mol Sci. 2021 Feb;22(4):1690. PMC7914561, F2
Pathway figure: Transsulfuration pathway
